Kinetic measurements of one enzymatic reaction
Bacillus subtilis: enzyme, glnA (P12425). Source: A feedback-resistant mutant of Bacillus subtilis glutamine synthetase with pleiotropic defects in nitrogen-regulated gene expression (PMID 16055443).
  forward direction

Reaction: AMP + Glutamine synthetase <-> Enzyme-ligand complex (SABIO-RK)